Drug group: Methionine
KEGG drug group DG01157

## Members
- D00019  Methionine (USP); L-Methionine (JP18)
- D04983  Racemethionine (USAN); DL-Methionine (JAN)

## Comment
- ATC code: V03AB26
